Acenocoumarol
Rattus norvegicus, Comparative Toxicogenomics Database, MeSH D000074

Acenocoumarol results in decreased activity of protein:
- F10, F2, F5, F7, F9 (PMID 3490277)

Acenocoumarol results in increased activity of protein:
- Ggcx (PMID 3490277)

Effects on cell and tissue processes:
- Acenocoumarol inhibits the reaction [vitamin K1 hydroquinone affects peptidyl-glutamic acid carboxylation], in Microsomes, Liver (PMID 3490277)
- Acenocoumarol inhibits the reaction [vitamin K1 hydroquinone affects peptidyl-glutamic acid carboxylation], in Kidney, Microsomes (PMID 3490277)
- Acenocoumarol inhibits the reaction [vitamin K1 hydroquinone affects peptidyl-glutamic acid carboxylation], in Testis, Microsomes (PMID 3490277)
- Acenocoumarol inhibits the reaction [vitamin K1 hydroquinone affects peptidyl-glutamic acid carboxylation], in Lung, Microsomes (PMID 3490277)
- Acenocoumarol inhibits the reaction [vitamin K1 hydroquinone affects peptidyl-glutamic acid carboxylation], in Spleen, Microsomes (PMID 3490277)
- Acenocoumarol inhibits the reaction [vitamin K1 hydroquinone affects peptidyl-glutamic acid carboxylation], in Brain, Microsomes (PMID 3490277)
- Acenocoumarol inhibits the reaction [vitamin K1 hydroquinone affects peptidyl-glutamic acid carboxylation], in Heart, Microsomes (PMID 3490277)
- Acenocoumarol inhibits the reaction [vitamin K1 hydroquinone affects peptidyl-glutamic acid carboxylation], in Muscle, Skeletal, Microsomes (PMID 3490277)
- Acenocoumarol results in decreased vitamin-K-epoxide reductase (warfarin-sensitive) activity, in Microsomes, Liver (PMID 3490277)
- Acenocoumarol results in decreased vitamin-K-epoxide reductase (warfarin-sensitive) activity, in Kidney, Microsomes (PMID 3490277)
- Acenocoumarol results in decreased vitamin-K-epoxide reductase (warfarin-sensitive) activity, in Testis, Microsomes (PMID 3490277)
- Acenocoumarol results in decreased vitamin-K-epoxide reductase (warfarin-sensitive) activity, in Lung, Microsomes (PMID 3490277)
- Acenocoumarol results in decreased vitamin-K-epoxide reductase (warfarin-sensitive) activity, in Spleen, Microsomes (PMID 3490277)
- Acenocoumarol results in decreased vitamin-K-epoxide reductase (warfarin-sensitive) activity, in Brain, Microsomes (PMID 3490277)
- [Acenocoumarol results in decreased vitamin-K-epoxide reductase (warfarin-sensitive) activity] which results in decreased chemical synthesis of Vitamin K 2, in Microsomes, Liver (PMID 3490277)
- [Acenocoumarol results in decreased vitamin-K-epoxide reductase (warfarin-sensitive) activity] which results in decreased chemical synthesis of Vitamin K 2, in Kidney, Microsomes (PMID 3490277)
- [Acenocoumarol results in decreased vitamin-K-epoxide reductase (warfarin-sensitive) activity] which results in decreased chemical synthesis of Vitamin K 2, in Testis, Microsomes (PMID 3490277)
- [Acenocoumarol results in decreased vitamin-K-epoxide reductase (warfarin-sensitive) activity] which results in decreased chemical synthesis of Vitamin K 2, in Lung, Microsomes (PMID 3490277)
- [Acenocoumarol results in decreased vitamin-K-epoxide reductase (warfarin-sensitive) activity] which results in decreased chemical synthesis of Vitamin K 2, in Spleen, Microsomes (PMID 3490277)
- [Acenocoumarol results in decreased vitamin-K-epoxide reductase (warfarin-sensitive) activity] which results in decreased chemical synthesis of Vitamin K 2, in Brain, Microsomes (PMID 3490277)
